Carbon metabolism in the WT during AsIII exposure, with mannitol being the initial substrate
Metabolic Responses to Arsenite Exposure Regulated through Histidine Kinases PhoR and AioS in Agrobacterium tumefaciens 5A. Rachel A. Rawle, et al. Microorganisms. 2020 Sep;8(9):1339. PMC7565993, F3

Model of carbon metabolism in the WT during AsIII exposure, with mannitol being the initial substrate. Reaction steps were derived from KEGG pathway maps using the most parsimonious routes of metabolite formation, noting that not all enzyme reaction steps are depicted in the model. When multiple intermediates are involved between illustrated metabolites, the number of reactions is shown; i.e., ×3, with the number of intermediates identified shown in parentheses. Green text denotes metabolites increased in abundance; blue text denotes metabolites decreased in abundance. Red dashed vector arrows indicate reactions suggested to be inhibited by AsIII; (PDH = pyruvate dehydrogenase; KDGH = alpha-ketoglutarate dehydrogenase). Transcripts are denoted by AT5A identification number (purple text), with a triangle indication increased expression (←) or decreased expression (↔) upon AsIII exposure.
